RHEA:65176: protoaustinoid A + A = protoaustinoid B + AH2

Left side:
- protoaustinoid A: CHEBI:156350; formula C26H38O5, charge 0; SMILES C=C1[C@@]2(C)C[C@H]3[C@]4(C)CC[C@@H](O)C(C)(C)[C@H]4CC[C@]3(C)[C@]1(C(=O)OC)C(=O)[C@H](C)C2=O
- A [hydrogen acceptor]: CHEBI:13193; formula R, charge 0; SMILES *
Right side:
- protoaustinoid B: CHEBI:156380; formula C26H36O5, charge 0; SMILES C=C1[C@@]2(C)C[C@H]3[C@]4(C)CCC(=O)C(C)(C)[C@H]4CC[C@]3(C)[C@]1(C(=O)OC)C(=O)[C@H](C)C2=O
- AH2 [hydrogen donor]: CHEBI:17499; formula H2R, charge 0; SMILES [H]*[H]
Reaction SMILES (left to right): [H][C@@]12C[C@]3(C)C(=C)[C@@](C(=O)OC)(C(=O)[C@H](C)C3=O)[C@@]1(C)CC[C@]1([H])C(C)(C)[C@H](O)CC[C@@]21C.*>>[H][C@@]12C[C@]3(C)C(=C)[C@@](C(=O)OC)(C(=O)[C@H](C)C3=O)[C@@]1(C)CC[C@]1([H])C(C)(C)C(=O)CC[C@@]21C.[H]*[H]
Status: approved, chemically balanced.

Enzymes curated in Swiss-Prot (1 proteins, 1 organisms):
- Penicillium brasilianum: prhI, Short chain dehydrogenase prhI (A0A1E1FFP5; physiological direction left-to-right; experimental; PMID:27602587)

Literature: PMID:27602587
